Drug group: Tiropramide
KEGG drug group DG00042

[Members]
D07087  Tiropramide (INN)
D08608  Tiropramide hydrochloride (JAN)

[Comment]
ATC code: A03AC05
